A biochemical reaction

## Equation
L-Valine + H2O + NAD+ <=> 3-Methyl-2-oxobutanoic acid + Ammonia + NADH + H+

## Compounds
* H2O (C00001, H2O)
* NAD+ (C00003, C21H28N7O14P2)
* NADH (C00004, C21H29N7O14P2)
* Ammonia (C00014, NH3)
* H+ (C00080, H)
* 3-Methyl-2-oxobutanoic acid (C00141, C5H8O3)
* L-Valine (C00183, C5H11NO2)

## Substrate-product pairs
* NAD+ / NADH (RC00001)
* 3-Methyl-2-oxobutanoic acid / L-Valine (RC00036)

## Pathways
* Valine, leucine and isoleucine degradation (map00280)
* Valine, leucine and isoleucine biosynthesis (map00290)
* Metabolic pathways (map01100)
* Biosynthesis of secondary metabolites (map01110)

This reaction is L-valine:NAD+ oxidoreductase(deaminating).
KEGG reaction R01434

## Enzymes
* valine dehydrogenase (NAD+) (EC 1.4.1.23)
* leucine dehydrogenase (EC 1.4.1.9)

## Orthologs
* leucine dehydrogenase (K00263)
* valine dehydrogenase (NAD+) (vdh, K00271)

## Cross-references
* RHEA: 30766
